Orai channels
Class: ion channel

Members:
1. Orai1: ORAI1 (ORAI calcium release-activated calcium modulator 1)
2. Orai2: ORAI2 (ORAI calcium release-activated calcium modulator 2)
3. Orai3: ORAI3 (ORAI calcium release-activated calcium modulator 3)